Peptidoglycan recycling in Burkholderia cenocepacia (strain ATCC BAA-245 / DSM 16553 / LMG 16656 / NCTC 13227 / J2315 / CF5610) (Burkholderia cepacia (strain J2315))

Class: Cell wall biogenesis

Member: Anhydro-N-acetylmuramic acid kinase, gene anmK (BceJ2315_32840), UniProt B4EET3, EC 2.7.1.170
  1,6-anhydro-N-acetyl-beta-muramate + ATP + H2O = N-acetyl-D-muramate 6-phosphate + ADP + H(+) [RHEA:24952]
  Evidence for the pathway: by sequence model
